Kinetic measurements of one enzymatic reaction
Haliscomenobacter hydrossis: iodotyrosine deiodinase (EC 1.21.1.1), IYD (F4KU78). Source: Active Site Binding Is Not Sufficient for Reductive Deiodination by Iodotyrosine Deiodinase (PMID 28157283).
  forward direction; cofactor Riboflavin-5-phosphate

Reaction: H+ + NADPH + 4-Amino-2-iodophenol <-> I- + NADP+ + 4-Hydroxyaniline (SABIO-RK)